Relations of Homo sapiens STAC3 in Comparative Toxicogenomics Database, through Pathway Commons

STAC3 is affected by Arsenic [PMID 25304211]; N(alpha)-methyl-L-tryptophan [PMID 31054353]; all-trans-retinoic acid [PMID 33167477]; benzo[a]pyrene [PMID 32234424]; dimethyl sulfoxide [PMID 24834073]; valproic acid [PMID 25064622, 25979313].